Harnessing synthetic lethal interactions in anticancer drug discovery
Harnessing synthetic lethal interactions in anticancer drug discovery. Denise A. Chan, et al. Nat Rev Drug Discov. ;10(5):351-364. PMC3652585, F1

a | Organismal view. In model organisms, synthetic lethality describes the genetic interaction between two genes. If either gene is mutated by itself, the organism remains viable. The combination of a mutation in both genes is incompatible with viability and results in lethality. b | Pathway view. Two genes are considered to be synthetic lethal when they contribute to an essential process. For example, when either gene ‘A’, ‘B’ or ‘C’, or gene ‘1’, ‘2’ or ‘3’ is mutated, the organism or cell remains viable. However, the combination of these mutations (‘A’, ‘B’ or ‘C’ with ‘1’, ‘2’ or ‘3’) results in death.
